RHEA:59616: Xaa-Arg dipeptidase

Enzyme classification: EC 3.4.13.4, Xaa-Arg dipeptidase
Equation: beta-alanyl-L-arginine + H2O = beta-alanine + L-arginine
Participants:
- beta-alanyl-L-arginine [β-alanyl-L-argininium]: CHEBI:143157; formula C9H20N5O3, charge 1; SMILES NC(=[NH2+])NCCC[C@H](NC(=O)CC[NH3+])C(=O)[O-]
- H2O [water]: CHEBI:15377; formula H2O, charge 0; SMILES O
- beta-alanine [β-alanine zwitterion]: CHEBI:57966; formula C3H7NO2, charge 0; SMILES [NH3+]CCC(=O)[O-]
- L-arginine [L-argininium(1+)]: CHEBI:32682; formula C6H15N4O2, charge 1; SMILES NC(=[NH2+])NCCC[C@H]([NH3+])C(=O)[O-]
Reaction SMILES (left to right): NC(=[NH2+])NCCC[C@H](NC(=O)CC[NH3+])C(=O)[O-].[H]O[H]>>[NH3+]CCC(=O)[O-].NC(=[NH2+])NCCC[C@H]([NH3+])C(=O)[O-]
Status: approved, chemically balanced.
Cross-references: KEGG R03935

Enzymes curated in Swiss-Prot (1 proteins, 1 organisms):
- Mus musculus (Mouse): Pm20d2, Xaa-Arg dipeptidase (A3KG59; physiological direction left-to-right; experimental; PMID:24891507)

Literature: PMID:24891507, PMID:5436646
